Regulated entity: AEBP1
Type: protein
Organism: Homo sapiens
Identifier: Q8IUX7
Protein name: Adipocyte enhancer-binding protein 1

Curated causal relations that act on it:
1. MAPK1 (Mitogen-activated protein kinase 1) up-regulates the activity of AEBP1 by phosphorylation at Thr621 (GEPEFRYtAGIHGNE).
  Evidence (PMID 15654748; Mus musculus, NIH-3T3 cell): We show that DNA binding by AEBP1 requires both the N- and C-terminal domains of AEBP1, and MAPK interaction with AEBP1 (through its N terminus) results in enhanced DNA binding. A threonine at position 623 within the C-terminal domain of AEBP1 plays an important role in DNA binding by AEBP1, because the mutation results in decreased DNA binding by AEBP1, which leads to a decrease in the transcriptional repression ability of AEBP1. We also show that in vitro phosphorylation of AEBP1 by MAPK is greatly reduced upon mutation of T623. These results suggest that MAPK regulates the transcriptional activity of AEBP1 by a novel dual mechanism, in which MAPK interaction enhances and subsequent phosphorylation decreases the DNA-binding ability of AEBP1.